Curated chemical-gene interactions, Comparative Toxicogenomics Database (part 42 of 110)
Organism: Homo sapiens

- [NOG protein co-treated with p-Chloromercuribenzoic Acid co-treated with the compound co-treated with 4-(5-benzo(1,3)dioxol-5-yl-4-pyridin-2-yl-1H-imidazol-2-yl)benzamide] results in decreased expression of HLA-DOA mRNA (PMID 27188386)
- [NOG protein co-treated with Phenylmercuric Acetate co-treated with the compound co-treated with 4-(5-benzo(1,3)dioxol-5-yl-4-pyridin-2-yl-1H-imidazol-2-yl)benzamide] results in decreased expression of HLA-DOA mRNA (PMID 27188386)
- [NOG protein co-treated with Vorinostat co-treated with the compound co-treated with 4-(5-benzo(1,3)dioxol-5-yl-4-pyridin-2-yl-1H-imidazol-2-yl)benzamide] results in increased expression of HLA-DPA1 mRNA (PMID 27188386)
- [NOG protein co-treated with belinostat co-treated with the compound co-treated with 4-(5-benzo(1,3)dioxol-5-yl-4-pyridin-2-yl-1H-imidazol-2-yl)benzamide] results in increased expression of HLA-DPB2 mRNA (PMID 27188386)
- [NOG protein co-treated with entinostat co-treated with the compound co-treated with 4-(5-benzo(1,3)dioxol-5-yl-4-pyridin-2-yl-1H-imidazol-2-yl)benzamide] results in increased expression of HLA-DPB2 mRNA (PMID 27188386)
- [NOG protein co-treated with Panobinostat co-treated with the compound co-treated with 4-(5-benzo(1,3)dioxol-5-yl-4-pyridin-2-yl-1H-imidazol-2-yl)benzamide] results in increased expression of HLA-DPB2 mRNA (PMID 27188386)
- [NOG protein co-treated with Valproic Acid co-treated with the compound co-treated with 4-(5-benzo(1,3)dioxol-5-yl-4-pyridin-2-yl-1H-imidazol-2-yl)benzamide] results in increased expression of HLA-DPB2 mRNA (PMID 27188386)
- [NOG protein co-treated with Panobinostat co-treated with the compound co-treated with 4-(5-benzo(1,3)dioxol-5-yl-4-pyridin-2-yl-1H-imidazol-2-yl)benzamide] results in increased expression of HLA-DQB1 mRNA (PMID 27188386)
- [NOG protein co-treated with Valproic Acid co-treated with the compound co-treated with 4-(5-benzo(1,3)dioxol-5-yl-4-pyridin-2-yl-1H-imidazol-2-yl)benzamide] results in increased expression of HLA-DQB1 mRNA (PMID 27188386)
- [NOG protein co-treated with Phenylmercuric Acetate co-treated with the compound co-treated with 4-(5-benzo(1,3)dioxol-5-yl-4-pyridin-2-yl-1H-imidazol-2-yl)benzamide] results in decreased expression of HLA-DRA mRNA (PMID 27188386)
- [NOG protein co-treated with Valproic Acid co-treated with the compound co-treated with 4-(5-benzo(1,3)dioxol-5-yl-4-pyridin-2-yl-1H-imidazol-2-yl)benzamide] results in increased expression of HLA-F mRNA (PMID 27188386)
- [NOG protein co-treated with Phenylmercuric Acetate co-treated with the compound co-treated with 4-(5-benzo(1,3)dioxol-5-yl-4-pyridin-2-yl-1H-imidazol-2-yl)benzamide] results in increased expression of HLA-G mRNA (PMID 27188386)
- [NOG protein co-treated with Valproic Acid co-treated with the compound co-treated with 4-(5-benzo(1,3)dioxol-5-yl-4-pyridin-2-yl-1H-imidazol-2-yl)benzamide] results in increased expression of HLA-G mRNA (PMID 27188386)
- [NOG protein co-treated with trichostatin A co-treated with the compound co-treated with 4-(5-benzo(1,3)dioxol-5-yl-4-pyridin-2-yl-1H-imidazol-2-yl)benzamide] results in increased expression of HMCN1 mRNA (PMID 27188386)
- [NOG protein co-treated with Valproic Acid co-treated with the compound co-treated with 4-(5-benzo(1,3)dioxol-5-yl-4-pyridin-2-yl-1H-imidazol-2-yl)benzamide] results in increased expression of HMCN1 mRNA (PMID 27188386)
- [NOG protein co-treated with trichostatin A co-treated with the compound co-treated with 4-(5-benzo(1,3)dioxol-5-yl-4-pyridin-2-yl-1H-imidazol-2-yl)benzamide] results in increased expression of HMGA2 mRNA (PMID 27188386)
- [NOG protein co-treated with Valproic Acid co-treated with the compound co-treated with 4-(5-benzo(1,3)dioxol-5-yl-4-pyridin-2-yl-1H-imidazol-2-yl)benzamide] results in increased expression of HMGA2 mRNA (PMID 27188386)
- [NOG protein co-treated with entinostat co-treated with the compound co-treated with 4-(5-benzo(1,3)dioxol-5-yl-4-pyridin-2-yl-1H-imidazol-2-yl)benzamide] results in decreased expression of HMGCLL1 mRNA (PMID 27188386)
- [NOG protein co-treated with Panobinostat co-treated with the compound co-treated with 4-(5-benzo(1,3)dioxol-5-yl-4-pyridin-2-yl-1H-imidazol-2-yl)benzamide] results in decreased expression of HMGCLL1 mRNA (PMID 27188386)
- [NOG protein co-treated with p-Chloromercuribenzoic Acid co-treated with the compound co-treated with 4-(5-benzo(1,3)dioxol-5-yl-4-pyridin-2-yl-1H-imidazol-2-yl)benzamide] results in decreased expression of HMGCLL1 mRNA (PMID 27188386)
- [NOG protein co-treated with trichostatin A co-treated with the compound co-treated with 4-(5-benzo(1,3)dioxol-5-yl-4-pyridin-2-yl-1H-imidazol-2-yl)benzamide] results in decreased expression of HMGCLL1 mRNA (PMID 27188386)
- [NOG protein co-treated with Phenylmercuric Acetate co-treated with the compound co-treated with 4-(5-benzo(1,3)dioxol-5-yl-4-pyridin-2-yl-1H-imidazol-2-yl)benzamide] results in decreased expression of HMGCR mRNA (PMID 27188386)
- [NOG protein co-treated with entinostat co-treated with the compound co-treated with 4-(5-benzo(1,3)dioxol-5-yl-4-pyridin-2-yl-1H-imidazol-2-yl)benzamide] results in decreased expression of HMGCS1 mRNA (PMID 27188386)
- [NOG protein co-treated with mercuric bromide co-treated with the compound co-treated with 4-(5-benzo(1,3)dioxol-5-yl-4-pyridin-2-yl-1H-imidazol-2-yl)benzamide] results in decreased expression of HMGCS1 mRNA (PMID 27188386)
- [NOG protein co-treated with p-Chloromercuribenzoic Acid co-treated with the compound co-treated with 4-(5-benzo(1,3)dioxol-5-yl-4-pyridin-2-yl-1H-imidazol-2-yl)benzamide] results in decreased expression of HMGCS1 mRNA (PMID 27188386)
- [NOG protein co-treated with Phenylmercuric Acetate co-treated with the compound co-treated with 4-(5-benzo(1,3)dioxol-5-yl-4-pyridin-2-yl-1H-imidazol-2-yl)benzamide] results in decreased expression of HMGCS1 mRNA (PMID 27188386)
- [NOG protein co-treated with Valproic Acid co-treated with the compound co-treated with 4-(5-benzo(1,3)dioxol-5-yl-4-pyridin-2-yl-1H-imidazol-2-yl)benzamide] results in increased expression of HMGCS2 mRNA (PMID 27188386)
- [NOG protein co-treated with Valproic Acid co-treated with the compound co-treated with 4-(5-benzo(1,3)dioxol-5-yl-4-pyridin-2-yl-1H-imidazol-2-yl)benzamide] results in decreased expression of HMGN3-AS1 mRNA (PMID 27188386)
- [NOG protein co-treated with Valproic Acid co-treated with the compound co-treated with 4-(5-benzo(1,3)dioxol-5-yl-4-pyridin-2-yl-1H-imidazol-2-yl)benzamide] results in increased expression of HMGN5 mRNA (PMID 27188386)
- [NOG protein co-treated with Phenylmercuric Acetate co-treated with the compound co-treated with 4-(5-benzo(1,3)dioxol-5-yl-4-pyridin-2-yl-1H-imidazol-2-yl)benzamide] results in decreased expression of HMMR-AS1 mRNA (PMID 27188386)
- the compound inhibits the reaction [[3-methylquercetin results in increased activity of NFE2L2 protein] which results in increased expression of HMOX1 protein] (PMID 24211276)
- the compound inhibits the reaction [Fenofibrate results in increased expression of HMOX1 protein] (PMID 34520103)
- the compound inhibits the reaction [[gastrodin co-treated with Oleic Acid] results in increased expression of HMOX1 protein] (PMID 26634892)
- the compound inhibits the reaction [Methotrexate results in increased expression of HMOX1 mRNA] (PMID 25575725)
- the compound inhibits the reaction [Rifampin results in increased expression of HMOX1 protein] (PMID 31678598)
- the compound inhibits the reaction [thymoquinone results in increased expression of HMOX1 protein] (PMID 24355171)
- [NOG protein co-treated with entinostat co-treated with the compound co-treated with 4-(5-benzo(1,3)dioxol-5-yl-4-pyridin-2-yl-1H-imidazol-2-yl)benzamide] results in increased expression of HMOX1 mRNA (PMID 27188386)
- [NOG protein co-treated with mercuric bromide co-treated with the compound co-treated with 4-(5-benzo(1,3)dioxol-5-yl-4-pyridin-2-yl-1H-imidazol-2-yl)benzamide] results in increased expression of HMOX1 mRNA (PMID 27188386)
- [NOG protein co-treated with Panobinostat co-treated with the compound co-treated with 4-(5-benzo(1,3)dioxol-5-yl-4-pyridin-2-yl-1H-imidazol-2-yl)benzamide] results in increased expression of HMOX1 mRNA (PMID 27188386)
- [NOG protein co-treated with p-Chloromercuribenzoic Acid co-treated with the compound co-treated with 4-(5-benzo(1,3)dioxol-5-yl-4-pyridin-2-yl-1H-imidazol-2-yl)benzamide] results in increased expression of HMOX1 mRNA (PMID 27188386)
- [NOG protein co-treated with Phenylmercuric Acetate co-treated with the compound co-treated with 4-(5-benzo(1,3)dioxol-5-yl-4-pyridin-2-yl-1H-imidazol-2-yl)benzamide] results in increased expression of HMOX1 mRNA (PMID 27188386)
- [NOG protein co-treated with Valproic Acid co-treated with the compound co-treated with 4-(5-benzo(1,3)dioxol-5-yl-4-pyridin-2-yl-1H-imidazol-2-yl)benzamide] results in increased expression of HMOX1 mRNA (PMID 27188386)
- [NOG protein co-treated with Valproic Acid co-treated with the compound co-treated with 4-(5-benzo(1,3)dioxol-5-yl-4-pyridin-2-yl-1H-imidazol-2-yl)benzamide] results in increased expression of HMOX2 mRNA (PMID 27188386)
- [NOG protein co-treated with belinostat co-treated with the compound co-treated with 4-(5-benzo(1,3)dioxol-5-yl-4-pyridin-2-yl-1H-imidazol-2-yl)benzamide] results in increased expression of HMX2 mRNA (PMID 27188386)
- [NOG protein co-treated with entinostat co-treated with the compound co-treated with 4-(5-benzo(1,3)dioxol-5-yl-4-pyridin-2-yl-1H-imidazol-2-yl)benzamide] results in increased expression of HMX2 mRNA (PMID 27188386)
- [NOG protein co-treated with Panobinostat co-treated with the compound co-treated with 4-(5-benzo(1,3)dioxol-5-yl-4-pyridin-2-yl-1H-imidazol-2-yl)benzamide] results in increased expression of HMX2 mRNA (PMID 27188386)
- [NOG protein co-treated with Vorinostat co-treated with the compound co-treated with 4-(5-benzo(1,3)dioxol-5-yl-4-pyridin-2-yl-1H-imidazol-2-yl)benzamide] results in increased expression of HMX2 mRNA (PMID 27188386)
- [NOG protein co-treated with mercuric bromide co-treated with the compound co-treated with 4-(5-benzo(1,3)dioxol-5-yl-4-pyridin-2-yl-1H-imidazol-2-yl)benzamide] results in increased expression of HNMT mRNA (PMID 27188386)
- [NOG protein co-treated with Panobinostat co-treated with the compound co-treated with 4-(5-benzo(1,3)dioxol-5-yl-4-pyridin-2-yl-1H-imidazol-2-yl)benzamide] results in increased expression of HNMT mRNA (PMID 27188386)
- [NOG protein co-treated with Phenylmercuric Acetate co-treated with the compound co-treated with 4-(5-benzo(1,3)dioxol-5-yl-4-pyridin-2-yl-1H-imidazol-2-yl)benzamide] results in increased expression of HNMT mRNA (PMID 27188386)
- [NOG protein co-treated with trichostatin A co-treated with the compound co-treated with 4-(5-benzo(1,3)dioxol-5-yl-4-pyridin-2-yl-1H-imidazol-2-yl)benzamide] results in increased expression of HNMT mRNA (PMID 27188386)
- [NOG protein co-treated with Valproic Acid co-treated with the compound co-treated with 4-(5-benzo(1,3)dioxol-5-yl-4-pyridin-2-yl-1H-imidazol-2-yl)benzamide] results in increased expression of HNMT mRNA (PMID 27188386)
- [NOG protein co-treated with Vorinostat co-treated with the compound co-treated with 4-(5-benzo(1,3)dioxol-5-yl-4-pyridin-2-yl-1H-imidazol-2-yl)benzamide] results in increased expression of HNMT mRNA (PMID 27188386)
- [NOG protein co-treated with p-Chloromercuribenzoic Acid co-treated with the compound co-treated with 4-(5-benzo(1,3)dioxol-5-yl-4-pyridin-2-yl-1H-imidazol-2-yl)benzamide] results in increased expression of HNRNPA2B1 mRNA (PMID 27188386)
- [NOG protein co-treated with trichostatin A co-treated with the compound co-treated with 4-(5-benzo(1,3)dioxol-5-yl-4-pyridin-2-yl-1H-imidazol-2-yl)benzamide] results in decreased expression of HNRNPC mRNA (PMID 27188386)
- [NOG protein co-treated with Valproic Acid co-treated with the compound co-treated with 4-(5-benzo(1,3)dioxol-5-yl-4-pyridin-2-yl-1H-imidazol-2-yl)benzamide] results in decreased expression of HNRNPC mRNA (PMID 27188386)
- [NOG protein co-treated with Phenylmercuric Acetate co-treated with the compound co-treated with 4-(5-benzo(1,3)dioxol-5-yl-4-pyridin-2-yl-1H-imidazol-2-yl)benzamide] results in decreased expression of HNRNPD mRNA (PMID 27188386)
- [NOG protein co-treated with Phenylmercuric Acetate co-treated with the compound co-treated with 4-(5-benzo(1,3)dioxol-5-yl-4-pyridin-2-yl-1H-imidazol-2-yl)benzamide] results in decreased expression of HNRNPH1 mRNA (PMID 27188386)
- [NOG protein co-treated with Valproic Acid co-treated with the compound co-treated with 4-(5-benzo(1,3)dioxol-5-yl-4-pyridin-2-yl-1H-imidazol-2-yl)benzamide] results in decreased expression of HNRNPH1 mRNA (PMID 27188386)
- [NOG protein co-treated with Phenylmercuric Acetate co-treated with the compound co-treated with 4-(5-benzo(1,3)dioxol-5-yl-4-pyridin-2-yl-1H-imidazol-2-yl)benzamide] results in decreased expression of HNRNPH3 mRNA (PMID 27188386)
- [NOG protein co-treated with Valproic Acid co-treated with the compound co-treated with 4-(5-benzo(1,3)dioxol-5-yl-4-pyridin-2-yl-1H-imidazol-2-yl)benzamide] results in decreased expression of HNRNPH3 mRNA (PMID 27188386)
- [NOG protein co-treated with p-Chloromercuribenzoic Acid co-treated with the compound co-treated with 4-(5-benzo(1,3)dioxol-5-yl-4-pyridin-2-yl-1H-imidazol-2-yl)benzamide] results in increased expression of HNRNPL mRNA (PMID 27188386)
- [NOG protein co-treated with trichostatin A co-treated with the compound co-treated with 4-(5-benzo(1,3)dioxol-5-yl-4-pyridin-2-yl-1H-imidazol-2-yl)benzamide] results in decreased expression of HNRNPLL mRNA (PMID 27188386)
- [NOG protein co-treated with mercuric bromide co-treated with the compound co-treated with 4-(5-benzo(1,3)dioxol-5-yl-4-pyridin-2-yl-1H-imidazol-2-yl)benzamide] results in decreased expression of HNRNPR mRNA (PMID 27188386)
- [NOG protein co-treated with Panobinostat co-treated with the compound co-treated with 4-(5-benzo(1,3)dioxol-5-yl-4-pyridin-2-yl-1H-imidazol-2-yl)benzamide] results in decreased expression of HNRNPR mRNA (PMID 27188386)
- [NOG protein co-treated with Phenylmercuric Acetate co-treated with the compound co-treated with 4-(5-benzo(1,3)dioxol-5-yl-4-pyridin-2-yl-1H-imidazol-2-yl)benzamide] results in decreased expression of HNRNPR mRNA (PMID 27188386)
- [NOG protein co-treated with Valproic Acid co-treated with the compound co-treated with 4-(5-benzo(1,3)dioxol-5-yl-4-pyridin-2-yl-1H-imidazol-2-yl)benzamide] results in decreased expression of HNRNPR mRNA (PMID 27188386)
- [NOG protein co-treated with Phenylmercuric Acetate co-treated with the compound co-treated with 4-(5-benzo(1,3)dioxol-5-yl-4-pyridin-2-yl-1H-imidazol-2-yl)benzamide] results in decreased expression of HNRNPU mRNA (PMID 27188386)
- [NOG protein co-treated with Valproic Acid co-treated with the compound co-treated with 4-(5-benzo(1,3)dioxol-5-yl-4-pyridin-2-yl-1H-imidazol-2-yl)benzamide] affects the expression of HNRNPU mRNA (PMID 27188386)
- [NOG protein co-treated with entinostat co-treated with the compound co-treated with 4-(5-benzo(1,3)dioxol-5-yl-4-pyridin-2-yl-1H-imidazol-2-yl)benzamide] results in decreased expression of HOMEZ mRNA (PMID 27188386)
- [NOG protein co-treated with Panobinostat co-treated with the compound co-treated with 4-(5-benzo(1,3)dioxol-5-yl-4-pyridin-2-yl-1H-imidazol-2-yl)benzamide] results in decreased expression of HOMEZ mRNA (PMID 27188386)
- [NOG protein co-treated with Valproic Acid co-treated with the compound co-treated with 4-(5-benzo(1,3)dioxol-5-yl-4-pyridin-2-yl-1H-imidazol-2-yl)benzamide] results in decreased expression of HOMEZ mRNA (PMID 27188386)
- [NOG protein co-treated with p-Chloromercuribenzoic Acid co-treated with the compound co-treated with 4-(5-benzo(1,3)dioxol-5-yl-4-pyridin-2-yl-1H-imidazol-2-yl)benzamide] results in decreased expression of HOPX mRNA (PMID 27188386)
- [NOG protein co-treated with Phenylmercuric Acetate co-treated with the compound co-treated with 4-(5-benzo(1,3)dioxol-5-yl-4-pyridin-2-yl-1H-imidazol-2-yl)benzamide] results in decreased expression of HOPX mRNA (PMID 27188386)
- [NOG protein co-treated with trichostatin A co-treated with the compound co-treated with 4-(5-benzo(1,3)dioxol-5-yl-4-pyridin-2-yl-1H-imidazol-2-yl)benzamide] results in increased expression of HOPX mRNA (PMID 27188386)
- [NOG protein co-treated with Valproic Acid co-treated with the compound co-treated with 4-(5-benzo(1,3)dioxol-5-yl-4-pyridin-2-yl-1H-imidazol-2-yl)benzamide] results in increased expression of HOPX mRNA (PMID 27188386)
- [NOG protein co-treated with entinostat co-treated with the compound co-treated with 4-(5-benzo(1,3)dioxol-5-yl-4-pyridin-2-yl-1H-imidazol-2-yl)benzamide] results in increased expression of HOXA1 mRNA (PMID 27188386)
- [NOG protein co-treated with Panobinostat co-treated with the compound co-treated with 4-(5-benzo(1,3)dioxol-5-yl-4-pyridin-2-yl-1H-imidazol-2-yl)benzamide] results in increased expression of HOXA1 mRNA (PMID 27188386)
- [NOG protein co-treated with Valproic Acid co-treated with the compound co-treated with 4-(5-benzo(1,3)dioxol-5-yl-4-pyridin-2-yl-1H-imidazol-2-yl)benzamide] results in increased expression of HOXA1 mRNA (PMID 27188386)
- [NOG protein co-treated with Vorinostat co-treated with the compound co-treated with 4-(5-benzo(1,3)dioxol-5-yl-4-pyridin-2-yl-1H-imidazol-2-yl)benzamide] results in decreased expression of HOXB9 mRNA (PMID 27188386)
- [NOG protein co-treated with Valproic Acid co-treated with the compound co-treated with 4-(5-benzo(1,3)dioxol-5-yl-4-pyridin-2-yl-1H-imidazol-2-yl)benzamide] results in increased expression of HPCAL1 mRNA (PMID 27188386)
- [NOG protein co-treated with belinostat co-treated with the compound co-treated with 4-(5-benzo(1,3)dioxol-5-yl-4-pyridin-2-yl-1H-imidazol-2-yl)benzamide] results in increased expression of HPDL mRNA (PMID 27188386)
- [NOG protein co-treated with entinostat co-treated with the compound co-treated with 4-(5-benzo(1,3)dioxol-5-yl-4-pyridin-2-yl-1H-imidazol-2-yl)benzamide] results in increased expression of HPDL mRNA (PMID 27188386)
- [NOG protein co-treated with Panobinostat co-treated with the compound co-treated with 4-(5-benzo(1,3)dioxol-5-yl-4-pyridin-2-yl-1H-imidazol-2-yl)benzamide] results in increased expression of HPDL mRNA (PMID 27188386)
- [NOG protein co-treated with trichostatin A co-treated with the compound co-treated with 4-(5-benzo(1,3)dioxol-5-yl-4-pyridin-2-yl-1H-imidazol-2-yl)benzamide] results in increased expression of HPDL mRNA (PMID 27188386)
- [NOG protein co-treated with Valproic Acid co-treated with the compound co-treated with 4-(5-benzo(1,3)dioxol-5-yl-4-pyridin-2-yl-1H-imidazol-2-yl)benzamide] results in increased expression of HPDL mRNA (PMID 27188386)
- [NOG protein co-treated with Vorinostat co-treated with the compound co-treated with 4-(5-benzo(1,3)dioxol-5-yl-4-pyridin-2-yl-1H-imidazol-2-yl)benzamide] results in increased expression of HPDL mRNA (PMID 27188386)
- [NOG protein co-treated with entinostat co-treated with the compound co-treated with 4-(5-benzo(1,3)dioxol-5-yl-4-pyridin-2-yl-1H-imidazol-2-yl)benzamide] results in increased expression of HPGD mRNA (PMID 27188386)
- [NOG protein co-treated with mercuric bromide co-treated with the compound co-treated with 4-(5-benzo(1,3)dioxol-5-yl-4-pyridin-2-yl-1H-imidazol-2-yl)benzamide] results in increased expression of HPGD mRNA (PMID 27188386)
- [NOG protein co-treated with Panobinostat co-treated with the compound co-treated with 4-(5-benzo(1,3)dioxol-5-yl-4-pyridin-2-yl-1H-imidazol-2-yl)benzamide] results in increased expression of HPGD mRNA (PMID 27188386)
- [NOG protein co-treated with Valproic Acid co-treated with the compound co-treated with 4-(5-benzo(1,3)dioxol-5-yl-4-pyridin-2-yl-1H-imidazol-2-yl)benzamide] results in increased expression of HPGD mRNA (PMID 27188386)
- [NOG protein co-treated with Valproic Acid co-treated with the compound co-treated with 4-(5-benzo(1,3)dioxol-5-yl-4-pyridin-2-yl-1H-imidazol-2-yl)benzamide] results in increased expression of HPRT1 mRNA (PMID 27188386)
- [NOG protein co-treated with entinostat co-treated with the compound co-treated with 4-(5-benzo(1,3)dioxol-5-yl-4-pyridin-2-yl-1H-imidazol-2-yl)benzamide] results in increased expression of HPS1 mRNA (PMID 27188386)
- [NOG protein co-treated with Panobinostat co-treated with the compound co-treated with 4-(5-benzo(1,3)dioxol-5-yl-4-pyridin-2-yl-1H-imidazol-2-yl)benzamide] results in increased expression of HPS1 mRNA (PMID 27188386)
- [NOG protein co-treated with Phenylmercuric Acetate co-treated with the compound co-treated with 4-(5-benzo(1,3)dioxol-5-yl-4-pyridin-2-yl-1H-imidazol-2-yl)benzamide] results in increased expression of HPS1 mRNA (PMID 27188386)
- [NOG protein co-treated with Valproic Acid co-treated with the compound co-treated with 4-(5-benzo(1,3)dioxol-5-yl-4-pyridin-2-yl-1H-imidazol-2-yl)benzamide] results in increased expression of HPS1 mRNA (PMID 27188386)
- [NOG protein co-treated with p-Chloromercuribenzoic Acid co-treated with the compound co-treated with 4-(5-benzo(1,3)dioxol-5-yl-4-pyridin-2-yl-1H-imidazol-2-yl)benzamide] results in decreased expression of HPS3 mRNA (PMID 27188386)
- [NOG protein co-treated with Valproic Acid co-treated with the compound co-treated with 4-(5-benzo(1,3)dioxol-5-yl-4-pyridin-2-yl-1H-imidazol-2-yl)benzamide] results in increased expression of HPS3 mRNA (PMID 27188386)
- [NOG protein co-treated with Valproic Acid co-treated with the compound co-treated with 4-(5-benzo(1,3)dioxol-5-yl-4-pyridin-2-yl-1H-imidazol-2-yl)benzamide] results in decreased expression of HPS4 mRNA (PMID 27188386)
- [NOG protein co-treated with Phenylmercuric Acetate co-treated with the compound co-treated with 4-(5-benzo(1,3)dioxol-5-yl-4-pyridin-2-yl-1H-imidazol-2-yl)benzamide] results in increased expression of HPSE mRNA (PMID 27188386)
- [NOG protein co-treated with Valproic Acid co-treated with the compound co-treated with 4-(5-benzo(1,3)dioxol-5-yl-4-pyridin-2-yl-1H-imidazol-2-yl)benzamide] results in increased expression of HPSE mRNA (PMID 27188386)
- [NOG protein co-treated with Phenylmercuric Acetate co-treated with the compound co-treated with 4-(5-benzo(1,3)dioxol-5-yl-4-pyridin-2-yl-1H-imidazol-2-yl)benzamide] results in decreased expression of HPSE2 mRNA (PMID 27188386)
- [NOG protein co-treated with mercuric bromide co-treated with the compound co-treated with 4-(5-benzo(1,3)dioxol-5-yl-4-pyridin-2-yl-1H-imidazol-2-yl)benzamide] results in increased expression of HRH3 mRNA (PMID 27188386)
- [NOG protein co-treated with p-Chloromercuribenzoic Acid co-treated with the compound co-treated with 4-(5-benzo(1,3)dioxol-5-yl-4-pyridin-2-yl-1H-imidazol-2-yl)benzamide] results in increased expression of HRH3 mRNA (PMID 27188386)
- [NOG protein co-treated with entinostat co-treated with the compound co-treated with 4-(5-benzo(1,3)dioxol-5-yl-4-pyridin-2-yl-1H-imidazol-2-yl)benzamide] results in increased expression of HRK mRNA (PMID 27188386)
- [NOG protein co-treated with mercuric bromide co-treated with the compound co-treated with 4-(5-benzo(1,3)dioxol-5-yl-4-pyridin-2-yl-1H-imidazol-2-yl)benzamide] results in increased expression of HRK mRNA (PMID 27188386)
- [NOG protein co-treated with Panobinostat co-treated with the compound co-treated with 4-(5-benzo(1,3)dioxol-5-yl-4-pyridin-2-yl-1H-imidazol-2-yl)benzamide] results in increased expression of HRK mRNA (PMID 27188386)
- [NOG protein co-treated with p-Chloromercuribenzoic Acid co-treated with the compound co-treated with 4-(5-benzo(1,3)dioxol-5-yl-4-pyridin-2-yl-1H-imidazol-2-yl)benzamide] results in increased expression of HRK mRNA (PMID 27188386)
- [NOG protein co-treated with Phenylmercuric Acetate co-treated with the compound co-treated with 4-(5-benzo(1,3)dioxol-5-yl-4-pyridin-2-yl-1H-imidazol-2-yl)benzamide] results in increased expression of HRK mRNA (PMID 27188386)
- [NOG protein co-treated with Vorinostat co-treated with the compound co-treated with 4-(5-benzo(1,3)dioxol-5-yl-4-pyridin-2-yl-1H-imidazol-2-yl)benzamide] results in increased expression of HRK mRNA (PMID 27188386)
- [NOG protein co-treated with mercuric bromide co-treated with the compound co-treated with 4-(5-benzo(1,3)dioxol-5-yl-4-pyridin-2-yl-1H-imidazol-2-yl)benzamide] results in increased expression of HS3ST1 mRNA (PMID 27188386)
- [NOG protein co-treated with Phenylmercuric Acetate co-treated with the compound co-treated with 4-(5-benzo(1,3)dioxol-5-yl-4-pyridin-2-yl-1H-imidazol-2-yl)benzamide] results in increased expression of HS3ST1 mRNA (PMID 27188386)
- [NOG protein co-treated with Valproic Acid co-treated with the compound co-treated with 4-(5-benzo(1,3)dioxol-5-yl-4-pyridin-2-yl-1H-imidazol-2-yl)benzamide] results in increased expression of HS3ST1 mRNA (PMID 27188386)
- [NOG protein co-treated with mercuric bromide co-treated with the compound co-treated with 4-(5-benzo(1,3)dioxol-5-yl-4-pyridin-2-yl-1H-imidazol-2-yl)benzamide] results in decreased expression of HS3ST3A1 mRNA (PMID 27188386)
- [NOG protein co-treated with trichostatin A co-treated with the compound co-treated with 4-(5-benzo(1,3)dioxol-5-yl-4-pyridin-2-yl-1H-imidazol-2-yl)benzamide] results in decreased expression of HS3ST3A1 mRNA (PMID 27188386)
- [NOG protein co-treated with Valproic Acid co-treated with the compound co-treated with 4-(5-benzo(1,3)dioxol-5-yl-4-pyridin-2-yl-1H-imidazol-2-yl)benzamide] results in decreased expression of HS3ST3A1 mRNA (PMID 27188386)
- [NOG protein co-treated with entinostat co-treated with the compound co-treated with 4-(5-benzo(1,3)dioxol-5-yl-4-pyridin-2-yl-1H-imidazol-2-yl)benzamide] results in decreased expression of HS3ST3B1 mRNA (PMID 27188386)
- [NOG protein co-treated with mercuric bromide co-treated with the compound co-treated with 4-(5-benzo(1,3)dioxol-5-yl-4-pyridin-2-yl-1H-imidazol-2-yl)benzamide] results in decreased expression of HS3ST3B1 mRNA (PMID 27188386)
- [NOG protein co-treated with Panobinostat co-treated with the compound co-treated with 4-(5-benzo(1,3)dioxol-5-yl-4-pyridin-2-yl-1H-imidazol-2-yl)benzamide] results in decreased expression of HS3ST3B1 mRNA (PMID 27188386)
- [NOG protein co-treated with p-Chloromercuribenzoic Acid co-treated with the compound co-treated with 4-(5-benzo(1,3)dioxol-5-yl-4-pyridin-2-yl-1H-imidazol-2-yl)benzamide] results in decreased expression of HS3ST3B1 mRNA (PMID 27188386)
- [NOG protein co-treated with Phenylmercuric Acetate co-treated with the compound co-treated with 4-(5-benzo(1,3)dioxol-5-yl-4-pyridin-2-yl-1H-imidazol-2-yl)benzamide] results in decreased expression of HS3ST3B1 mRNA (PMID 27188386)
- [NOG protein co-treated with trichostatin A co-treated with the compound co-treated with 4-(5-benzo(1,3)dioxol-5-yl-4-pyridin-2-yl-1H-imidazol-2-yl)benzamide] results in decreased expression of HS3ST3B1 mRNA (PMID 27188386)
- [NOG protein co-treated with Valproic Acid co-treated with the compound co-treated with 4-(5-benzo(1,3)dioxol-5-yl-4-pyridin-2-yl-1H-imidazol-2-yl)benzamide] results in decreased expression of HS3ST3B1 mRNA (PMID 27188386)
- [NOG protein co-treated with Vorinostat co-treated with the compound co-treated with 4-(5-benzo(1,3)dioxol-5-yl-4-pyridin-2-yl-1H-imidazol-2-yl)benzamide] results in decreased expression of HS3ST3B1 mRNA (PMID 27188386)
- [NOG protein co-treated with Phenylmercuric Acetate co-treated with the compound co-treated with 4-(5-benzo(1,3)dioxol-5-yl-4-pyridin-2-yl-1H-imidazol-2-yl)benzamide] results in increased expression of HS3ST4 mRNA (PMID 27188386)
- [NOG protein co-treated with Vorinostat co-treated with the compound co-treated with 4-(5-benzo(1,3)dioxol-5-yl-4-pyridin-2-yl-1H-imidazol-2-yl)benzamide] results in decreased expression of HS3ST4 mRNA (PMID 27188386)
- [NOG protein co-treated with entinostat co-treated with the compound co-treated with 4-(5-benzo(1,3)dioxol-5-yl-4-pyridin-2-yl-1H-imidazol-2-yl)benzamide] results in increased expression of HS3ST5 mRNA (PMID 27188386)
- [NOG protein co-treated with Phenylmercuric Acetate co-treated with the compound co-treated with 4-(5-benzo(1,3)dioxol-5-yl-4-pyridin-2-yl-1H-imidazol-2-yl)benzamide] results in increased expression of HS3ST5 mRNA (PMID 27188386)
- [NOG protein co-treated with Valproic Acid co-treated with the compound co-treated with 4-(5-benzo(1,3)dioxol-5-yl-4-pyridin-2-yl-1H-imidazol-2-yl)benzamide] results in increased expression of HS3ST5 mRNA (PMID 27188386)
- [NOG protein co-treated with Vorinostat co-treated with the compound co-treated with 4-(5-benzo(1,3)dioxol-5-yl-4-pyridin-2-yl-1H-imidazol-2-yl)benzamide] results in decreased expression of HS3ST6 mRNA (PMID 27188386)
- [NOG protein co-treated with methylmercuric chloride co-treated with the compound co-treated with 4-(5-benzo(1,3)dioxol-5-yl-4-pyridin-2-yl-1H-imidazol-2-yl)benzamide] results in increased expression of HS6ST2 mRNA (PMID 27188386)
- [NOG protein co-treated with Valproic Acid co-treated with the compound co-treated with 4-(5-benzo(1,3)dioxol-5-yl-4-pyridin-2-yl-1H-imidazol-2-yl)benzamide] results in increased expression of HS6ST3 mRNA (PMID 27188386)
- [NOG protein co-treated with trichostatin A co-treated with the compound co-treated with 4-(5-benzo(1,3)dioxol-5-yl-4-pyridin-2-yl-1H-imidazol-2-yl)benzamide] results in decreased expression of HSBP1 mRNA (PMID 27188386)
- [NOG protein co-treated with Phenylmercuric Acetate co-treated with the compound co-treated with 4-(5-benzo(1,3)dioxol-5-yl-4-pyridin-2-yl-1H-imidazol-2-yl)benzamide] results in increased expression of HSBP1L1 mRNA (PMID 27188386)
- [NOG protein co-treated with entinostat co-treated with the compound co-treated with 4-(5-benzo(1,3)dioxol-5-yl-4-pyridin-2-yl-1H-imidazol-2-yl)benzamide] results in increased expression of HSD11B2 mRNA (PMID 27188386)

Compound: dorsomorphin (MeSH C516138)
